Target: TM4SF1
Organism: Homo sapiens
Identifier: P30408
Protein name: Transmembrane 4 L6 family member 1

Regulation collected from pathway and interaction resources:
1. DDR1 (Epithelial discoidin domain-containing receptor 1) activates TM4SF1 [HPRD, PhosphoPoint, SIGNOR, SPIKE; PMID 16169070, 30187813]
2. AR (Androgen receptor) regulates transcription of TM4SF1 [HTRIdb; PMID 20610535]
3. HNF1A (Hepatocyte nuclear factor 1-alpha) represses transcription of TM4SF1 [TRRUST, DoRothEA confidence D; PMID 18697801]
4. Binding partners, no direction known: DNAJA1 [HPRD, SPIKE; PMID 16169070]; HSPA8 [HPRD, SPIKE; PMID 16169070]; TUBA4A [HPRD, SPIKE; PMID 16169070, 17145710]

Intercellular roles and location: cell surface, extracellular, plasma membrane transmembrane, receptor, transmembrane